Relations of Homo sapiens DMRTA2 in Comparative Toxicogenomics Database, through Pathway Commons
This database curates links between chemicals and genes. Its gene-to-gene pairs are inferred by rule, often only because both genes are linked to the same chemical, so the cited papers may not show a direct effect.

DMRTA2 has its expression controlled by NOG [PMID 27188386].
DMRTA2 is affected by 4,4'-sulfonyldiphenol [PMID 31601247]; Arsenic [PMID 21291286]; CGP 52608 [PMID 28238834]; N(alpha)-methyl-L-tryptophan [PMID 31054353]; acrolein [PMID 32699268]; aflatoxin B1 [PMID 27153756]; alpha-pinene [PMID 32699268]; aristolochic acid A [PMID 33212167]; benzo[a]pyrene [PMID 27901495]; butanal [PMID 26079696]; dorsomorphin [PMID 27188386]; ethylparaben [PMID 37690743]; iron dichloride [PMID 35984750]; ozone [PMID 32699268]; panobinostat [PMID 26272509, 27188386]; pentanal [PMID 26079696]; valproic acid [PMID 21427059, 23179753, 26272509, 27188386, 28001369]; volatile organic compound [PMID 32699268].
DMRTA2 is in a complex with RORA.